ModelSEED biochemistry: compounds

Methamidophos (cpd19930): formula C2H8NO2PS, charge 0, mass 141.0; SMILES COP(N)(=O)SC; InChIKey NNKVPIKMPCQWCG-UHFFFAOYSA-N; KEGG C18667
Formetanate (cpd19931): formula C11H16N3O2, charge 1, mass 221.0; SMILES CNC(=O)Oc1cccc(/[NH+]=C/N(C)C)c1; InChIKey RMFNNCGOSPBBAD-MDWZMJQESA-O; synonyms Dicarzol; KEGG C18668
Propetamphos (cpd19932): formula C10H20NO4PS, charge 0, mass 281.0; SMILES CCNP(=S)(OC)O/C(C)=C/C(=O)OC(C)C; InChIKey BZNDWPRGXNILMS-VQHVLOKHSA-N; KEGG C18669
Mercuric oxide (cpd19933): formula H2HgO, charge 2; SMILES O.[Hg+2]; InChIKey WBSAOFKNCUTKPN-UHFFFAOYSA-N; KEGG C18670
Dinoterb (cpd19934): formula C10H11N2O5, charge -1, mass 240.0; SMILES CC(C)(C)c1cc([N+](=O)[O-])cc([N+](=O)[O-])c1[O-]; InChIKey IIPZYDQGBIWLBU-UHFFFAOYSA-M; KEGG C18671
Sodium cyanide (cpd19936): formula CHNNa, charge 1; SMILES N#[CH]~[Na+]; InChIKey HZKHHISEVPMYHL-UHFFFAOYSA-N; synonyms NaCN; cyanide salts; KEGG C18673; MetaCyc CPD0-1610
Zinc phosphide (cpd19937): formula P2Zn3, charge 0; KEGG C18674
Fluoroacetamide (cpd19938): formula C2H4FNO, charge 0, mass 77.0; SMILES NC(=O)CF; InChIKey FVTWJXMFYOXOKK-UHFFFAOYSA-N; KEGG C18675
alpha-Chlorohydrin (cpd19939): formula C3H7ClO2, charge 0, mass 110.0; SMILES OCC(O)CCl; InChIKey SSZWWUDQMAHNAQ-UHFFFAOYSA-N; synonyms 3-Monochloro-1,2-propanediol; 3-chloro-1,2-propanediol; KEGG C18676; MetaCyc CPD0-1953
Chlorethoxyfos (cpd19940): formula C6H11Cl4O3PS, charge 0, mass 334.0; SMILES CCOP(=S)(OCC)OC(Cl)C(Cl)(Cl)Cl; InChIKey XFDJMIHUAHSGKG-UHFFFAOYSA-N; KEGG C18677
C1'-C9-Glycosylated UWM6 (cpd19944): formula C25H28O9, charge 0, mass 472.0; SMILES C[C@H]1O[C@@H](c2ccc3cc4c(c(O)c3c2O)C(=O)C[C@]2(O)C[C@@](C)(O)CC(=O)C42)C[C@@H](O)[C@@H]1O; InChIKey BITLBWAPSKBLOM-UWPRAYNDSA-N; KEGG C18681; reaction: dTDP-D-olivose + UWM6 => H+ + dTDP + C1'-C9-Glycosylated UWM6 (rxn16186)
Chlormephos (cpd19949): formula C5H12ClO2PS2, charge 0, mass 234.0; SMILES CCOP(=S)(OCC)SCCl; InChIKey QGTYWWGEWOBMAK-UHFFFAOYSA-N; KEGG C18686
Ethoprophos (cpd19950): formula C8H19O2PS2, charge 0, mass 242.0; SMILES CCCSP(=O)(OCC)SCCC; InChIKey VJYFKVYYMZPMAB-UHFFFAOYSA-N; synonyms O-ethyl S,S-dipropyl dithiophosphate; O-ethyl S,S-dipropyl phosphorodithioate; ethoprop; KEGG C18687; MetaCyc CPD-22347; reaction: H2O + Ethoprophos <=> H+ + Ethanol + dipropylsulfanylphosphinate (rxn59636)
Mevinphos (cpd19951): formula C7H13O6P, charge 0, mass 224.0; SMILES COC(=O)/C=C(\C)OP(=O)(OC)OC; InChIKey GEPDYQSQVLXLEU-AATRIKPKSA-N; KEGG C18688
Phosphamidon (cpd19952): formula C10H19ClNO5P, charge 0, mass 299.0; SMILES CCN(CC)C(=O)/C(Cl)=C(\C)OP(=O)(OC)OC; InChIKey RGCLLPNLLBQHPF-HJWRWDBZSA-N; KEGG C18689
Phorate (cpd19953): formula C7H17O2PS3, charge 0, mass 260.0; SMILES CCOP(=S)(OCC)SCSCC; InChIKey BULVZWIRKLYCBC-UHFFFAOYSA-N; KEGG C18690
Sulfotep (cpd19954): formula C8H20O5P2S2, charge 0, mass 322.0; SMILES CCOP(=S)(COC)OP(=S)(OCC)OCC; InChIKey CAAHJIYELATREX-UHFFFAOYSA-N; KEGG C18691
Tebupirimfos (cpd19955): formula C13H23N2O3PS, charge 0, mass 318.0; SMILES CCOP(=S)(Oc1cnc(C(C)(C)C)nc1)OC(C)C; InChIKey AWYOMXWDGWUJHS-UHFFFAOYSA-N; synonyms Tebupirimphos; KEGG C18692
Terbufos (cpd19956): formula C9H21O2PS3, charge 0, mass 288.0; SMILES CCOP(=S)(OCC)SCSC(C)(C)C; InChIKey XLNZEKHULJKQBA-UHFFFAOYSA-N; KEGG C18693; MetaCyc CPD-12806
Brodifacoum (cpd19957): formula C31H23BrO3, charge 0, mass 523.0; SMILES O=c1c(C2CC(c3ccc(-c4ccc(Br)cc4)cc3)Cc3ccccc32)c(O)oc2ccccc12; InChIKey LNDUTAIPEYOCDF-UHFFFAOYSA-N; KEGG C18694
Difethialone (cpd19958): formula C31H23BrO2S, charge 0, mass 539.0; SMILES O=c1c(C2CC(c3ccc(-c4ccc(Br)cc4)cc3)Cc3ccccc32)c(O)sc2ccccc12; InChIKey VSVAQRUUFVBBFS-UHFFFAOYSA-N; KEGG C18695
Flocoumafen (cpd19959): formula C33H24F3O4, charge -1, mass 542.0; SMILES O=c1c(C2CC(c3ccc(OCc4ccc(C(F)(F)F)cc4)cc3)Cc3ccccc32)c([O-])oc2ccccc12; InChIKey OWUZCVPRFKSBRG-UHFFFAOYSA-M; KEGG C18696
Bromethalin (cpd19960): formula C14H7Br3F3N3O4, charge 0, mass 578.0; SMILES CN(c1c(Br)cc(Br)cc1Br)c1c([N+](=O)[O-])cc([N+](=O)[O-])cc1C(F)(F)F; InChIKey USMZPYXTVKAYST-UHFFFAOYSA-N; KEGG C18697
Diphenadione (cpd19961): formula C23H15O3, charge -1, mass 339.0; SMILES O=C1c2ccccc2C(=O)[C-]1C(=O)C(c1ccccc1)c1ccccc1; InChIKey HGSSPEMUCYCALV-UHFFFAOYSA-N; KEGG C18698
Ametryn (cpd19963): formula C9H17N5S, charge 0, mass 227.0; SMILES CCNc1nc(NC(C)C)nc(SC)n1; InChIKey RQVYBGPQFYCBGX-UHFFFAOYSA-N; synonyms ametryne; KEGG C18700; MetaCyc CPD-9343
Azaconazole (cpd19964): formula C12H11Cl2N3O2, charge 0, mass 299.0; SMILES Clc1ccc(C2(Cn3cncn3)OCCO2)c(Cl)c1; InChIKey AKNQMEBLVAMSNZ-UHFFFAOYSA-N; KEGG C18701
Azamethiphos (cpd19965): formula C9H10ClN2O5PS, charge 0, mass 324.0; SMILES COP(=O)(OC)SCn1c(=O)oc2cc(Cl)cnc21; InChIKey VNKBTWQZTQIWDV-UHFFFAOYSA-N; KEGG C18702
Bensulide (cpd19966): formula C14H24NO4PS3, charge 0, mass 397.0; SMILES CC(C)OP(=S)(OC(C)C)SCCNS(=O)(=O)c1ccccc1; InChIKey RRNIZKPFKNDSRS-UHFFFAOYSA-N; KEGG C18703
Bromuconazole (cpd19967): formula C13H12BrCl2N3O, charge 0, mass 376.0; SMILES Clc1ccc(C2(Cn3cncn3)CC(Br)CO2)c(Cl)c1; InChIKey HJJVPARKXDDIQD-UHFFFAOYSA-N; KEGG C18704
Butroxydim (cpd19968): formula C24H32NO4, charge -1, mass 399.0; SMILES CCCC(=O)c1c(C)cc(C)c(C2CC(=O)[C-](/C(CC)=N/OCC)C(=O)C2)c1C; InChIKey WAOLMPOBZYNMNA-XIEYBQDHSA-N; KEGG C18705
Butylamine (cpd19969): formula C4H12N, charge 1, mass 73.0; SMILES CCCC[NH3+]; InChIKey HQABUPZFAYXKJW-UHFFFAOYSA-O; synonyms 1-butanamine; 1-butylamine; n-butylamine; N-butylamine; butanamine; KEGG C18706; MetaCyc BUTYLAMINE; reaction: H2O + N-butylformamide => Formate + Butylamine (rxn60365)
Chloralose (cpd19970): formula C8H11Cl3O6, charge 0, mass 308.0; SMILES OCC(O)[C@H]1OC2O[C@H](C(Cl)(Cl)Cl)O[C@@H]2[C@H]1O; InChIKey OJYGBLRPYBAHRT-OPKHMCHVSA-N; KEGG C18707
Chlorphonium chloride (cpd19971): formula C19H32Cl3P, charge 0; SMILES CCCC[P+](CCCC)(CCCC)Cc1ccc(Cl)cc1Cl.[Cl-]; InChIKey IVHVNMLJNASKHW-UHFFFAOYSA-M; synonyms Phosfon D; KEGG C18708
Decaketide tricyclic intermediate (cpd19972): formula C20H14O8, charge -2, mass 384.0; SMILES CC(=O)CC(=O)c1c(CC(=O)[O-])cc2cc3cc(O)cc(O)c3c([O-])c2c1O; InChIKey HSQXIUDISYBBAW-UHFFFAOYSA-L; KEGG C18709; reaction: 7,12-Decaketide intermediate 1 <=> Decaketide tricyclic intermediate (rxn16191)
Copper hydroxide (cpd19975): formula H4CuO2, charge 2; SMILES O.O.[Cu+2]; InChIKey JJLJMEJHUUYSSY-UHFFFAOYSA-N; KEGG C18712
Copper sulfate (cpd19976): formula CuO4S, charge 0; SMILES O=S(=O)([O-])[O-].[Cu+2]; InChIKey ARUVKPQLZAKDPS-UHFFFAOYSA-L; synonyms Copper(II) sulfate; cupric sulfate; KEGG C18713; MetaCyc CUSO4
Cuprous oxide (cpd19977): formula H2Cu2O, charge 2; SMILES O.[Cu+].[Cu+]; InChIKey CADAWHGNDIDIBB-UHFFFAOYSA-N; synonyms Copper (I) oxide; KEGG C18714
alpha-Cypermethrin (cpd19978): formula C22H19Cl2NO3, charge 0, mass 415.0; SMILES CC1(C)[C@H](C=C(Cl)Cl)[C@@H]1C(=O)O[C@@H](C#N)c1cccc(Oc2ccccc2)c1; InChIKey KAATUXNTWXVJKI-WSTZPKSXSA-N; synonyms Alphamethrin; KEGG C18715
Diclofop (cpd19979): formula C15H11Cl2O4, charge -1, mass 326.0; SMILES CC(Oc1ccc(Oc2ccc(Cl)cc2Cl)cc1)C(=O)[O-]; InChIKey OOLBCHYXZDXLDS-UHFFFAOYSA-M; KEGG C18716
Difenzoquat (cpd19980): formula C17H17N2, charge 1, mass 249.0; SMILES Cn1c(-c2ccccc2)cc(-c2ccccc2)[n+]1C; InChIKey LBGPXIPGGRQBJW-UHFFFAOYSA-N; KEGG C18717
Dimethachlor (cpd19981): formula C13H18ClNO2, charge 0, mass 255.0; SMILES COCCN(C(=O)CCl)c1c(C)cccc1C; InChIKey SCCDDNKJYDZXMM-UHFFFAOYSA-N; KEGG C18718
Dimethipin (cpd19982): formula C6H10O4S2, charge 0, mass 210.0; SMILES CC1=C(C)S(=O)(=O)CCS1(=O)=O; InChIKey PHVNLLCAQHGNKU-UHFFFAOYSA-N; synonyms 2,3-dihydro-5,6-dimethyl-1,4-dithiine 1,1,4,4-tetraoxide; KEGG C18719
Diniconazole (cpd19983): formula C15H17Cl2N3O, charge 0, mass 325.0; SMILES CC(C)(C)C(O)/C(=C\c1ccc(Cl)cc1Cl)n1cncn1; InChIKey FBOUIAKEJMZPQG-AWNIVKPZSA-N; KEGG C18720
Dinobuton (cpd19984): formula C14H18N2O7, charge 0, mass 326.0; SMILES CCC(C)c1cc([N+](=O)[O-])cc([N+](=O)[O-])c1OC(=O)OC(C)C; InChIKey HDWLUGYOLUHEMN-UHFFFAOYSA-N; KEGG C18721
Diphenamid (cpd19985): formula C16H17NO, charge 0, mass 239.0; SMILES CN(C)C(=O)C(c1ccccc1)c1ccccc1; InChIKey QAHFOPIILNICLA-UHFFFAOYSA-N; KEGG C18722
Dodine (cpd19986): formula C15H33N3O2, charge 0; SMILES CC(=O)[O-].CCCCCCCCCCCC[NH+]=C(N)N; InChIKey YIKWKLYQRFRGPM-UHFFFAOYSA-N; synonyms Dodecylguanidine acetate; KEGG C18723
Endothal-disodium (cpd19987): formula C8H8Na2O5, charge 0; SMILES O=C([O-])C1C2CCC(O2)C1C(=O)[O-].[Na+].[Na+]; InChIKey XRHVZWWRFMCBAZ-UHFFFAOYSA-L; KEGG C18724
Ethion (cpd19988): formula C9H22O4P2S4, charge 0, mass 384.0; SMILES CCOP(=S)(OCC)SCSP(=S)(OCC)OCC; InChIKey RIZMRRKBZQXFOY-UHFFFAOYSA-N; KEGG C18725
Fenpropidin (cpd19989): formula C19H32N, charge 1, mass 273.0; SMILES CC(Cc1ccc(C(C)(C)C)cc1)C[NH+]1CCCCC1; InChIKey MGNFYQILYYYUBS-UHFFFAOYSA-O; KEGG C18726
Fenazaquin (cpd19990): formula C20H22N2O, charge 0, mass 306.0; SMILES CC(C)(C)c1ccc(CCOc2ncnc3ccccc23)cc1; InChIKey DMYHGDXADUDKCQ-UHFFFAOYSA-N; KEGG C18727
Fentin acetate (cpd19991): formula C20H18O2Sn, charge 0, mass 410.0; SMILES CC(=O)[O][Sn]([c]1ccccc1)([c]1ccccc1)[c]1ccccc1; InChIKey WDQNIWFZKXZFAY-UHFFFAOYSA-M; KEGG C18728
Fentin hydroxide (cpd19992): formula C18H16OSn, charge 0, mass 368.0; SMILES [OH][Sn]([c]1ccccc1)([c]1ccccc1)[c]1ccccc1; InChIKey BFWMWWXRWVJXSE-UHFFFAOYSA-M; synonyms Fentin; KEGG C18729
Fluchloralin (cpd19993): formula C12H13ClF3N3O4, charge 0, mass 355.0; SMILES CCCN(CCCl)c1c([N+](=O)[O-])cc(C(F)(F)F)cc1[N+](=O)[O-]; InChIKey MNFMIVVPXOGUMX-UHFFFAOYSA-N; KEGG C18730
Flufenacet (cpd19994): formula C14H13F4N3O2S, charge 0, mass 363.0; SMILES CC(C)N(C(=O)COc1nnc(C(F)(F)F)s1)c1ccc(F)cc1; InChIKey IANUJLZYFUDJIH-UHFFFAOYSA-N; KEGG C18731
Fluoroglycofen (cpd19995): formula C16H8ClF3NO7, charge -1, mass 419.0; SMILES O=C([O-])COC(=O)c1cc(Oc2ccc(C(F)(F)F)cc2Cl)ccc1[N+](=O)[O-]; InChIKey DHAHEVIQIYRFRG-UHFFFAOYSA-M; KEGG C18732
Flusilazole (cpd19996): formula C16H15F2N3Si, charge 0, mass 315.0; SMILES C[Si](Cn1cncn1)(c1ccc(F)cc1)c1ccc(F)cc1; InChIKey FQKUGOMFVDPBIZ-UHFFFAOYSA-N; KEGG C18733
Flutriafol (cpd19997): formula C16H13F2N3O, charge 0, mass 301.0; SMILES OC(Cn1cncn1)(c1ccc(F)cc1)c1ccccc1F; InChIKey JWUCHKBSVLQQCO-UHFFFAOYSA-N; KEGG C18734
Fluxofenim (cpd19998): formula C12H11ClF3NO3, charge 0, mass 309.0; SMILES FC(F)(F)C(=NOCC1OCCO1)c1ccc(Cl)cc1; InChIKey UKSLKNUCVPZQCQ-UHFFFAOYSA-N; KEGG C18735
Fomesafen (cpd19999): formula C15H9ClF3N2O6S, charge -1, mass 438.0; SMILES CS(=O)(=O)[N-]C(=O)c1cc(Oc2ccc(C(F)(F)F)cc2Cl)ccc1[N+](=O)[O-]; InChIKey BGZZWXTVIYUUEY-UHFFFAOYSA-M; KEGG C18736
Fuberidazole (cpd20000): formula C11H8N2O, charge 0, mass 184.0; SMILES c1coc(-c2nc3ccccc3[nH]2)c1; InChIKey UYJUZNLFJAWNEZ-UHFFFAOYSA-N; KEGG C18737
Enilconazole (cpd20001): formula C14H15Cl2N2O, charge 1, mass 296.0; SMILES C=CCOC(Cn1cc[nH+]c1)c1ccc(Cl)cc1Cl; InChIKey PZBPKYOVPCNPJY-UHFFFAOYSA-O; synonyms Imazalil; KEGG C18739
Ioxynil octanoate (cpd20002): formula C15H17I2NO2, charge 0, mass 497.0; SMILES CCCCCCCC(=O)Oc1c(I)cc(C#N)cc1I; InChIKey QBEXFUOWUYCXNI-UHFFFAOYSA-N; KEGG C18740
MCPA-thioethyl (cpd20003): formula C11H13ClO2S, charge 0, mass 244.0; SMILES CCSC(=O)COc1ccc(Cl)cc1C; InChIKey AZFKQCNGMSSWDS-UHFFFAOYSA-N; KEGG C18741
Mecoprop (cpd20004): formula C10H10ClO3, charge -1, mass 214.0; SMILES Cc1cc(Cl)ccc1OC(C)C(=O)[O-]; InChIKey WNTGYJSOUMFZEP-UHFFFAOYSA-M; KEGG C18742
Mefluidide (cpd20005): formula C11H12F3N2O3S, charge -1, mass 309.0; SMILES CC(=O)Nc1cc([N-]S(=O)(=O)C(F)(F)F)c(C)cc1C; InChIKey RXHRQEINDBBYKD-UHFFFAOYSA-N; KEGG C18743
Metaldehyde (cpd20006): formula C8H16O4, charge 0, mass 176.0; SMILES CC1OC(C)OC(C)OC(C)O1; InChIKey GKKDCARASOJPNG-UHFFFAOYSA-N; KEGG C18744
Methacrifos (cpd20007): formula C7H13O5PS, charge 0, mass 240.0; SMILES COC(=O)/C(C)=C/OP(=S)(OC)OC; InChIKey NTAHCMPOMKHKEU-AATRIKPKSA-N; KEGG C18745
Methasulfocarb (cpd20008): formula C9H11NO4S2, charge 0, mass 261.0; SMILES CNC(=O)Sc1ccc(OS(C)(=O)=O)cc1; InChIKey IXJOSTZEBSTPAG-UHFFFAOYSA-N; KEGG C18746